Text mining of the figure suggests these Homo sapiens genes: DDR1, DDR2, IFNA1, CXCL10, CXCL11, CXCL12, CXCL13, CXCL14, CXCL9, PF4, CXCL1, CXCL2, CXCL3, CXCL5, CXCL6, CXCL8, PPBP, IL6, TNF, CD8A, CD8B, RIGI

Caption: RT induces MOMP, which triggers activation of Caspase 9‐mediated intrinsic apoptosis. If the intrinsic apoptosis is inhibited, MOMP results in release of mtDNA into a cytosol. RT also directly damages DNA leading to accumulation of cytoplasmic DNA fragments. Moreover, incorrect damage repair, drives the formation of micronuclei. mtDNA, cytoplasmic DNA and micronuclei are recognized by cGAS, which stimulates production of type‐1 IFNs in a STING‐IRF3‐dependent manner. Additionally, cytoplasmic DNA fragments can be transcribed into RNAs by the RNA polymerase III. Through activation of RIG‐I/MDA5‐MAVS‐IRF3 pathway cytoplasmic RNA species can also promote IFN‐1 signalling. Subsequent release of pro‐inflammatory cytokines and chemokines triggers Caspase 8‐mediated extrinsic apoptosis, and anti‐tumour immunity by CD8+ T and NK cells. Importantly, the anti‐tumour immunity is directed against distal lesions as well as the irradiated site in a process called the abscopal effect. RT, radiotherapy; MOMP, mitochondrial outer membrane permeabilisation; mtDNA, mitochondrial DNA; cGAS, cyclic GMP–AMP synthase; IFN, interferon; STING, stimulator of interferon genes; IRF3, interferon regulatory factor 3; RIG‐I/MDA5‐MAVS, retinoic acid‐inducible gene I/melanoma differentiation‐associated gene 5‐mitochondrial antiviral‐signalling protein. [Colour figure can be viewed at wileyonlinelibrary.com]
Paper: Impact of DNA damage response defects in cancer cells on response to immunotherapy and radiotherapy. Daniel Czajkowski, et al. J Med Imaging Radiat Oncol. 2022 Jun;66(4):546-559. PMC9321602, F3
Pathway figure: Impact of DNA damage response defects in cancer cells on response to immunotherapy and radiotherapy
